Variation in the suppressive abilities of Wnt antagonists with respect to canonical and non-canonical Wnt signaling pathways
Promoter methylation of Wnt antagonists DKK1 and SFRP1 is associated with opposing tumor subtypes in two large populations of colorectal cancer patients. James B. Rawson, et al. Carcinogenesis. 2011 May;32(5):741-747. PMC3140140, Fig. 1

Variation in the suppressive abilities of Wnt antagonists with respect to canonical and non-canonical Wnt signaling pathways. DKKs inhibit the canonical Wnt pathway by internalizing LRP5/6, whereas SFRPs inhibit both the canonical and non-canonical pathways by binding Wnt ligands or Frizzled.

Candidate Homo sapiens genes, from OCR of the figure and alias matching: LRP6, LRP5, APC, GSK3B
